HSD11B2 (Homo sapiens): relations recorded in Comparative Toxicogenomics Database
Gene-to-gene relations here were derived automatically, often by joining two papers through a shared chemical. They need not mean that one gene acts on the other.

HSD11B2 catalyses a step that follows the step catalysed by CYP11B1 [PMID 16054388, 17515840, 19696010, 19900470, 22172629, 22796344 and 1 more]; HSD11B1 [PMID 15877012, 16054388, 16751407, 17515840, 19696010, 22178014 and 3 more].
HSD11B2 changes the state of NR3C1 [PMID 15705660, 17515840, 22796344, 26859423].
HSD11B2 controls consumption of NAD [PMID 26859423]; beclomethasone [PMID 16549198]; betamethasone [PMID 16549198]; cortisol [PMID 1885595, 2889032, 7859916, 11673786, 15466942, 17515840 and 3 more]; dexamethasone [PMID 16549198, 16857225]; prednisolone [PMID 16549198].
HSD11B2 controls expression of NQO1 [PMID 22273746].
HSD11B2 controls production of cortisone [PMID 1885595, 2889032, 7859916, 11673786, 15466942, 17515840 and 2 more].
HSD11B2 has its expression controlled by ADORA2B [PMID 22701600]; EGR1 [PMID 29486207, 29802914]; ESR2 [PMID 20404318]; NOG [PMID 27188386]; NR5A1 [PMID 18461179]; PGR [PMID 21130152]; RXRA [PMID 31927052]; SGK1 [PMID 18461179]; SOD2; SP1 [PMID 35384129]; TGFB1 [PMID 30165855].
HSD11B2 has its state changed by CRH [PMID 2831029, 8888355, 20570051, 22273746]; CYP11B1 [PMID 16054388, 19900470, 22172629, 22273746]; HSD11B1 [PMID 15877012, 16054388, 16751407, 22178014, 22273746, 23264615 and 1 more]; IL1B [PMID 12548226, 22273746]; NR3C1 [PMID 17716631, 22273746]; NR3C2 [PMID 16566900, 22273746]; OXT [PMID 16554389, 22273746]; POMC [PMID 2831029, 9881897, 16551645, 21332028, 21396343, 21466837 and 1 more]; TBX19 [PMID 16390921, 22273746].
HSD11B2 is affected by 1,1,1-trichloro-2,2-bis(4-hydroxyphenyl)ethane [PMID 23333641]; 1,7-dimethylxanthine [PMID 22701600]; 12-HETE [PMID 18032417]; 17beta-estradiol [PMID 17515840, 20404318, 20660070, 23019147, 30165855, 32622090]; 18alpha-glycyrrhetinic acid [PMID 24135201, 31927052]; 2,2',4,4',5,5'-hexachlorobiphenyl [PMID 23146750]; 2,2',4,4'-Tetrabromodiphenyl ether [PMID 23146750]; 3,3',4,4',5-pentachlorobiphenyl [PMID 23146750, 28973690]; 4,4'-sulfonyldiphenol [PMID 30352284, 30951980]; 4,4'-thiodiphenol [PMID 36871355]; 4-(N-nitrosomethylamino)-1-(3-pyridyl)butan-1-one [PMID 20146248]; 4-nonylphenol [PMID 16184081]; 4-octylphenol [PMID 16184081]; 5-aza-2'-deoxycytidine [PMID 15489962]; 8-Br-cAMP [PMID 22079614, 23275455]; 9,9-bis(4-hydroxyphenyl)fluorene [PMID 36871355]; Bisphenol B [PMID 36871355]; CARBENOXOLONE [PMID 15743993, 16857225, 21786805, 23814014, 24135201]; CGP 52608 [PMID 28238834]; Dicyclohexyl phthalate [PMID 16184081, 19786001]; Dithiothreitol [PMID 12901862, 26859423, 36878351]; GW 9662 [PMID 31927052]; Itraconazole [PMID 28131847, 29385285, 33387577]; N(alpha)-methyl-L-tryptophan [PMID 31054353]; N-Nitrosopyrrolidine [PMID 32234424].
HSD11B2 is affected by N-acetyl-L-cysteine [PMID 18829485]; N-benzyloxycarbonyl-L-leucyl-L-leucyl-L-leucinal [PMID 15857753]; N-ethylmaleimide [PMID 22796344]; Nicotine [PMID 29486207]; Resveratrol [PMID 23557933]; Rosiglitazone [PMID 31927052]; SB-202190 [PMID 31927052]; Selenium [PMID 35384129]; U0126 [PMID 23966319]; actinomycin D [PMID 31927052]; aristolochic acid A [PMID 33212167]; atrazine [PMID 18461179]; azathioprine [PMID 22623647]; baicalein [PMID 18032417]; benzo[a]pyrene [PMID 20146248, 24361490, 26238291]; beta-naphthoflavone [PMID 32858204]; bexarotene [PMID 31927052]; bisphenol A [PMID 12075121, 23069880, 23146750, 25048937, 25181051, 25784278 and 9 more]; cadmium atom [PMID 16144812, 20624455, 22796344, 23880315, 23966319, 35384129]; caffeine [PMID 22583948, 22701600, 30423288, 30528684]; calcitriol [PMID 21592394]; colforsin daropate hydrochloride [PMID 22701600, 24361490, 29802914, 33144174]; copper(II) sulfate [PMID 19549813, 19789285]; cortisol [PMID 30528684]; cosyntropin [PMID 11082157].
HSD11B2 is affected by cycloheximide [PMID 31927052]; cyclosporin A [PMID 25562108]; danazol [PMID 22273746]; dexamethasone [PMID 15679045, 19490994, 29624291]; dibutyl phthalate [PMID 19786001]; dibutylstannane [PMID 22796344]; dicrotophos [PMID 28302478]; diethyldithiocarbamic acid [PMID 22796344]; diphenylstannane [PMID 22796344]; dipropyl phthalate [PMID 19786001]; disulfiram [PMID 22796344]; docebenone [PMID 18032417]; dorsomorphin [PMID 27188386]; entinostat [PMID 26272509, 27188386]; ethanol [PMID 29802914]; ethylparaben [PMID 37690743]; fentin chloride [PMID 31927052]; fludioxonil [PMID 31927052]; fluoxymesterone [PMID 22273746]; genistein [PMID 12075121, 23019147]; glucocorticoid [PMID 11932298]; hydrogen peroxide [PMID 23410634]; hydroxyitraconazole [PMID 28131847, 33387577]; indometacin [PMID 10377029]; ketoconazole [PMID 10664531].
HSD11B2 is affected by leukotriene B4 [PMID 10377029, 18032417]; maneb [PMID 22796344]; masoprocol [PMID 10377029, 18032417]; medroxyprogesterone acetate [PMID 23275455]; menadione [PMID 23410634]; metyrapone [PMID 10664531]; mifepristone [PMID 18032417, 30528684]; mono(2-ethylhexyl) phthalate [PMID 19786001]; nickel atom [PMID 24768652, 25583101]; oxymetholone [PMID 22273746]; paracetamol [PMID 17585979, 26690555, 29067470, 33387578]; perfluorodecanoic acid [PMID 36878351]; perfluorododecanoic acid [PMID 36878351]; perfluorononanoic acid [PMID 36878351]; perfluorooctane-1-sulfonic acid [PMID 36878351]; perfluorooctanoic acid [PMID 23146750, 23427857, 36878351]; perfluoroundecanoic acid [PMID 36878351]; posaconazole [PMID 28131847, 33387577]; procainamide [PMID 15489962]; progesterone [PMID 15857753, 18032417, 18070364, 20660070, 21540246]; prostaglandin E2 [PMID 10377029]; prostaglandin F2alpha [PMID 10377029]; pyrrolidine dithiocarbamate [PMID 22796344]; silicon dioxide [PMID 25351596]; sodium arsenate [PMID 12727804, 16882884, 23922661].
HSD11B2 is affected by sodium arsenite [PMID 12727804, 29361514, 34032870]; tert-butyl hydroperoxide [PMID 23410634]; testosterone [PMID 21592394, 22273746]; thiram [PMID 12901862, 16857225, 22796344]; tributylstannane [PMID 16184081, 22796344, 31927052]; trichostatin A [PMID 24935251]; triphenyltin analog [PMID 16184081, 22796344]; urethane [PMID 28818685]; valproic acid [PMID 23179753, 26272509, 27188386, 37505509]; vecuronium bromide [PMID 29486207]; zileuton [PMID 10377029]; zineb [PMID 22796344]; ziram [PMID 26859423]; zoledronic acid [PMID 24714768].
HSD11B2 is in a complex with RORA.